Organism: Escherichia coli
Category: Metabolite Pathway / Metabolic

## Summary
The degradation of propanoyl-CoA starts with propanoyl-CoA undergoing a decarboxylase reaction by reacting with hydrogen carbonate and ATP resulting in the release of a phosphate, an ADP, a hydrogen ion and an S-methylmalonyl-CoA. This compound in turn reacts through an epimerase reaction resulting in the release of a R-methylmalonyl-CoA. This compound in turn can undergo a reversible reaction through a methylmalonyl-CoA mutase resulting in the release of a succinyl-CoA. This compound can be converted back to R-methylmalonyl-CoA through a methylmalonyl-CoA mutase. Methylmalonyl-CoA can then be converted into propanoyl-CoA through a methylmalonyl CoA decarboxylase . This compound in turn reacts with a succinate through a propionyl-CoA succinate CoA transferase resulting in the release of a propanoate and a succinyl-CoA.

## Proteins
Methylmalonyl-CoA decarboxylase (scpB, P52045); Uncharacterized protein ygfH (scpC, P52043); Protein sbm (scpA, P27253)

## Metabolites
Adenosine diphosphate; Adenosine triphosphate; Carbon dioxide; Hydrogen Ion; Hydrogen carbonate; Phosphate; Propionic acid; Propionyl-CoA; R-Methylmalonyl-CoA; S-Methylmalonyl-CoA; Succinic acid; Succinyl-CoA

## Reactions and transport
1. S-Methylmalonyl-CoA => R-Methylmalonyl-CoA
2. Hydrogen Ion + R-Methylmalonyl-CoA => Carbon dioxide + Propionyl-CoA; catalysed by methylmalonyl-CoA decarboxylase (scpB)
3. Propionyl-CoA + Succinic acid <=> Propionic acid + Succinyl-CoA; catalysed by Uncharacterized protein ygfH (scpC); in Cytosol
4. Succinyl-CoA <=> R-Methylmalonyl-CoA; catalysed by methylmalonyl-CoA mutase (scpA)
5. Adenosine triphosphate + Propionyl-CoA + Hydrogen carbonate => Phosphate + S-Methylmalonyl-CoA + Adenosine diphosphate + Hydrogen Ion; in Cytosol

## References
PMID 4554901, PMID 10769117, PMID 1355087, PMID 18950999, PMID 9278503, PMID 16738553

Pathway: Propanoyl-CoA Degradation (SMP0002069, PW002057)